MNXR112847: R09423

Reaction: 4-Hydroxy-4-(methylnitrosoamino)-1-(3-pyridinyl)-1-butanone (MNXM10190) + NADP(+) (MNXM5) + H2O (WATER) = H(+) (MNXM1) + 4-(N-nitrosomethylamino)-1-(3-pyridyl)butan-1-one (MNXM5537) + O2 (MNXM735438) + NADPH (MNXM738702)
Mass and charge balanced.
Compounds:
- 4-Hydroxy-4-(methylnitrosoamino)-1-(3-pyridinyl)-1-butanone (MNXM10190; chebi:82564), C10H13N3O3, charge 0, SMILES CN(N=O)C(O)CCC(=O)C1=CN=CC=C1
- NADP(+) (MNXM5; chebi:58349), C21H25N7O17P3, charge -3, SMILES NC(=O)C1=CC=C[N+]([C@@H]2O[C@H](COP(=O)([O-])OP(=O)([O-])OC[C@H]3O[C@@H](N4C=NC5=C4N=CN=C5N)[C@H](OP(=O)([O-])[O-])[C@@H]3O)[C@@H](O)[C@H]2O)=C1
- H2O (WATER; mnx:WATER), H2O, charge 0, SMILES [H]O[H]
- H(+) (MNXM1; mnx:PROTON), H, charge 1, SMILES [H+]
- 4-(N-nitrosomethylamino)-1-(3-pyridyl)butan-1-one (MNXM5537; chebi:32692), C10H13N3O2, charge 0, SMILES CN(CCCC(=O)C1=CC=CN=C1)N=O
- O2 (MNXM735438; chebi:15379), O2, charge 0, SMILES O=O
- NADPH (MNXM738702; chebi:57783), C21H26N7O17P3, charge -4, SMILES NC(=O)C1=CN([C@@H]2O[C@H](COP(=O)([O-])OP(=O)([O-])OC[C@H]3O[C@@H](N4C=NC5=C4N=CN=C5N)[C@H](OP(=O)([O-])[O-])[C@@H]3O)[C@@H](O)[C@H]2O)C=CC1
EC numbers: 1.14.14.-; 1.14.14.1 (unspecific monooxygenase)

The same reaction in each source database:
- KEGG R09423: 4-(N-Nitrosomethylamino)-1-(3-pyridyl)-1-butanone + Oxygen + NADPH + H+ <=> 4-Hydroxy-4-(methylnitrosoamino)-1-(3-pyridinyl)-1-butanone + H2O + NADP+
- ModelSEED rxn16260 (R09423): NADPH + O2 + H+ + NNK (carcinogen) = H2O + NADP + 4-Hydroxy-4-(methylnitrosoamino)-1-(3-pyridinyl)-1-butanone
- VMH HMR_7061: O2 + h + Nicotinamide adenine dinucleotide phosphate - reduced + 4-(N-Nitrosomethylamino)-1-(3-Pyridyl)-1-Butanone => Water + Nicotinamide adenine dinucleotide phosphate + 4-Hydroxy-4-(Methylnitrosoamino)-1-(3-Pyridinyl)-1-Butanone
